Curated chemical-gene interactions, Comparative Toxicogenomics Database
Organism: Homo sapiens

Interactions in context:
- the compound inhibits the reaction [polyhexamethyleneguanidine results in increased secretion of HMGB1 protein] (PMID 30629986)
- KCNE3 protein affects the secretion of the compound (PMID 12967937)
- KCNN4 protein affects the secretion of the compound (PMID 12967937)
- KCNQ1 protein affects the secretion of the compound (PMID 12967937)
- Doxycycline inhibits the reaction [SLC22A6 protein results in increased uptake of the compound] (PMID 11855680)
- Minocycline inhibits the reaction [SLC22A6 protein results in increased uptake of the compound] (PMID 11855680)
- Oxytetracycline inhibits the reaction [SLC22A6 protein results in increased uptake of the compound] (PMID 11855680)
- SLC22A6 protein results in increased uptake of the compound (PMID 11855680)
- Tetracycline inhibits the reaction [SLC22A6 protein results in increased uptake of the compound] (PMID 11855680)
- Minocycline inhibits the reaction [SLC22A7 protein results in increased uptake of the compound] (PMID 11855680)
- Oxytetracycline inhibits the reaction [SLC22A7 protein results in increased uptake of the compound] (PMID 11855680)
- SLC22A7 protein results in increased uptake of the compound (PMID 11855680)
- Tetracycline inhibits the reaction [SLC22A7 protein results in increased uptake of the compound] (PMID 11855680)
- SLC22A8 protein results in increased uptake of the compound (PMID 11855680)
- Tetracycline inhibits the reaction [SLC22A9 protein results in increased uptake of the compound] (PMID 11855680)

Effects on cell and tissue processes:
- the compound inhibits the reaction [polyhexamethyleneguanidine results in increased positive regulation of cell death], in Cell Line (PMID 30629986)
- the compound inhibits the reaction [polyhexamethyleneguanidine results in increased positive regulation of reactive oxygen species biosynthetic process], in Cell Line (PMID 30629986)

Compound: Anions (MeSH D000838)
